MNXR159694: 3-methylmalate oxidoreductase (NAD)

Reaction: D-erythro-3-Methylmalate (MNXM1092937) + NAD(+) (MNXM8) = NADH (MNXM10) + CO2 (MNXM13) + 2-oxobutanoate (MNXM159)
Not balanced or not checked.
Compounds:
- D-erythro-3-Methylmalate (MNXM1092937; biggM:e3mmal)
- NAD(+) (MNXM8; chebi:57540), C21H26N7O14P2, charge -1, SMILES NC(=O)C1=CC=C[N+]([C@@H]2O[C@H](COP(=O)([O-])OP(=O)([O-])OC[C@H]3O[C@@H](N4C=NC5=C4N=CN=C5N)[C@H](O)[C@@H]3O)[C@@H](O)[C@H]2O)=C1
- NADH (MNXM10; chebi:57945), C21H27N7O14P2, charge -2, SMILES NC(=O)C1=CN([C@@H]2O[C@H](COP(=O)([O-])OP(=O)([O-])OC[C@H]3O[C@@H](N4C=NC5=C4N=CN=C5N)[C@H](O)[C@@H]3O)[C@@H](O)[C@H]2O)C=CC1
- CO2 (MNXM13; chebi:16526), CO2, charge 0, SMILES O=C=O
- 2-oxobutanoate (MNXM159; chebi:16763), C4H5O3, charge -1, SMILES CCC(=O)C(=O)[O-]

The same reaction in each source database:
- BiGG MM3OR1 (3-methylmalate oxidoreductase (NAD)): 2-Oxobutanoate + CO2 CO2 + Nicotinamide adenine dinucleotide - reduced = Nicotinamide adenine dinucleotide + D-erythro-3-Methylmalate
